pristanate (cpd27807) in ModelSEED biochemistry

formula C19H37O2, charge -1, mass 298.0; SMILES CC(C)CCCC(C)CCCC(C)CCCC(C)C(=O)[O-]; InChIKey PAHGJZDQXIOYTH-UHFFFAOYSA-M

Synonyms: 2,6,10,14-tetramethylpentadecanoate; pristanic-acid

MetaCyc PRISTANATE; ChEBI 77268

Formed in:
- H2O + 2,6,10,14-tetramethylpentadecanoyl-CoA => CoA + H+ + pristanate (rxn51169)
- H2O + NAD + 2,6,10,14-tetramethylpentadecanal => NADH + 2 H+ + pristanate (rxn51843)
- H2O [inside] + ATP [inside] + pristanate [inside] => ADP [inside] + Phosphate [inside] + H+ [inside] + pristanate [outside] (rxn56374)
Consumed in:
- ATP + CoA + pristanate <=> PPi + AMP + 2,6,10,14-tetramethylpentadecanoyl-CoA (rxn46692)